Basic diagram of the biosynthetic pathway of keratin, threonine, and wax
A Transcriptomic Study on the Toxic Effects of Iodide (I−) Wet Deposition on Pepper (Capsicum annuum) Leaves. Rui Yu, et al. Curr Issues Mol Biol. 2025 May;47(5). PMC12109773, F8

The basic diagram of the biosynthetic pathway of keratin, threonine, and wax. Note: (a) Biosynthetic pathway of keratin and threonine; (b) wax biosynthetic pathway. PEYP-1-1 was the trace iodine control group of leaves, PEYP-1-2 was the moderate iodine exposure group of leaves, and PEYP-1-3 was the excessive iodine exposure group of leaves
